Automatic matches of the figure's words to Homo sapiens gene names (unchecked): C2, C1QB, C1R, PPIA, UTS2, C1QC, C1S, PTPN5, C1QA

Caption: Fig. 7. Schematic representation of the pre-mRNA splicing cycle showing the steps at which the CDC5L complex joins the cycle and facilitates catalysis. The diagram is similar to that produced in with some modifications. The letters A, B, C1, C2 and I indicate the different steps in the cycle and the complexes formed. The continuous arrow originating from the CDC5L-associated complex in the figure shows the stage in the cycle at which the complex is required for splicing progression, whereas the broken arrow shows the step at which CDC5L joins the cycle. Although our data suggest that the CDC5L complex is needed for progression through the second catalytic step of pre-mRNA splicing, we observed (by immunoprecipitations of pre-spliceosomal/spliceosomal complexes with anti-CDC5L at different time points; data not shown) that the protein associates with the pre-mRNA splicing machinery quite early on in the pathway in an ATP-dependent manner, perhaps concomitant with U2 snRNP binding. The reason for this early association of the CDC5L protein complex with pre-mRNA is still unclear. Dotted lines between steps in the figure indicate that several events may be involved.
Paper: Functional analysis of the human CDC5L complex and identification of its components by mass spectrometry. Paul Ajuh, et al. EMBO J. 2000 Dec 1;19(23):6569-6581. PMC305846
Pathway figure: Functional analysis of the human CDC5L complex and identification of its components by mass spectrometry
